Organism: Homo sapiens
Source: miRTarBase
Content: experimentally tested microRNA to target interactions; genes are those of the organism named

Weak evidence from HITS-CLIP, PMID 19536157 (2):
- TGFBR2 (transforming growth factor beta receptor 2)
- LRIG2 (leucine rich repeats and immunoglobulin like domains 2)

Weak evidence from HITS-CLIP, PMID 23313552 (4):
ALPI CYB561 ZNF107 ZNF442

Weak evidence from HITS-CLIP, PMID 23824327 (4):
- C6 (complement C6)
- MGLL (monoglyceride lipase)
- PHKG2 (phosphorylase kinase catalytic subunit gamma 2)
- QSOX2 (quiescin sulfhydryl oxidase 2)

Weak evidence from HITS-CLIP, PMID 27418678 (1):
ZXDA

Weak evidence from PAR-CLIP, PMID 20371350 (4):
- CHSY1 (chondroitin sulfate synthase 1)
- CKAP2L (cytoskeleton associated protein 2L)
- EEF2 (eukaryotic translation elongation factor 2)
- ZNF45 (zinc finger protein 45)

Weak evidence from PAR-CLIP, PMID 21572407 (10):
- ZNF100 (zinc finger protein 100)
- CHIC1 (cysteine rich hydrophobic domain 1)
- SELENOI (selenoprotein I)
- CDV3 (CDV3 homolog)
- ENAH (ENAH actin regulator)
- CLIP4 (CAP-Gly domain containing linker protein family member 4)
- LONRF1 (LON peptidase N-terminal domain and ring finger 1)
- TNFSF9 (TNF superfamily member 9)
- RTL6 (retrotransposon Gag like 6)
- MFAP3 (microfibril associated protein 3)

Weak evidence from PAR-CLIP, PMID 22012620 (5):
CCND2, CLPB, DDHD2, FAM168B, VEGFC

Weak evidence from PAR-CLIP, PMID 22100165 (4):
GRAMD1C, PLET1, KLHL32, TFIP11

Weak evidence from PAR-CLIP, PMID 23446348 (8):
- PAX8 (paired box 8)
- KPNA3 (karyopherin subunit alpha 3)
- ATAD5 (ATPase family AAA domain containing 5)
- RPL5 (ribosomal protein L5)
- ONECUT2 (one cut homeobox 2)
- PFN2 (profilin 2)
- SPATA2 (spermatogenesis associated 2)
- TENT4A (terminal nucleotidyltransferase 4A)

Weak evidence from PAR-CLIP, PMID 23592263 (8):
- WDR26 (WD repeat domain 26)
- WFIKKN2 (WAP, follistatin/kazal, immunoglobulin, kunitz and netrin domain containing 2)
- SLC25A36 (solute carrier family 25 member 36)
- NUCB2 (nucleobindin 2)
- CAD (carbamoyl-phosphate synthetase 2, aspartate transcarbamylase, and dihydroorotase)
- STS (steroid sulfatase)
- TNRC6A (trinucleotide repeat containing adaptor 6A)
- PPP1R16B (protein phosphatase 1 regulatory subunit 16B)

Weak evidence from PAR-CLIP, PMID 24398324 (2):
LAMTOR1, IGF1R

Weak evidence from PAR-CLIP, PMID 26701625 (2):
PALD1 CCNB1IP1

Weak evidence from PAR-CLIP, PMID 27292025 (2):
- KANSL3 (KAT8 regulatory NSL complex subunit 3)
- C7 (complement C7)

microRNA: hsa-miR-3200-5p
